# CEE321
Type: synthetic organic

Targets:
Janus kinase 1 [JAK1] (inhibitor, inhibition, family selective; pIC50 7.3; human; PMID 36657024)
Janus kinase 2 [JAK2] (inhibitor, inhibition, family selective; pIC50 7.3; human; PMID 36657024)
Janus kinase 3 [JAK3] (inhibitor, inhibition, family selective; pIC50 7.2; human; PMID 36657024)
tyrosine kinase 2 [TYK2] (inhibitor, inhibition, family selective; pIC50 7.3; human; PMID 36657024)